Putative RNA polymerase II subunit A C-terminal domain phosphatase SSU72-like protein 3 (UniProt A6NG73, HMDBP08955); also called CTD phosphatase SSU72-like protein 3

Organism: Homo sapiens
Type: enzyme
Location: Nucleus; Cytoplasm
General function: Involved in phosphoprotein phosphatase activity
Specific function: May be involved in the C-terminal domain of RNA polymerase II dephosphorylation, RNA processing and termination (By similarity).
Domains: Ssu72 (PF04722)

Reactions
A phosphoprotein + Water = a protein + Phosphate (experimental data)

Associated metabolites
Phosphate; Water

Gene Ontology
Biological process: mRNA processing
Cellular component: cytoplasm; nucleus
Component: intracellular membrane-bounded organelle; nucleus; membrane-bounded organelle; organelle
Function: phosphoric ester hydrolase activity; phosphatase activity; phosphoprotein phosphatase activity; hydrolase activity, acting on ester bonds; hydrolase activity; catalytic activity
Molecular function: phosphoprotein phosphatase activity
Process: rna processing; metabolic process; macromolecule metabolic process; cellular macromolecule metabolic process; rna metabolic process; mrna processing

References
PMID 12690205, PMID 12853948